1-buten-3-one (cpd25459) in ModelSEED biochemistry

formula C4H6O, charge 0, mass 70.0; SMILES C=CC(C)=O; InChIKey FUSUHKVFWTUUBE-UHFFFAOYSA-N

Synonyms: 2-butenone; 3-buten-2-one; 3-butenone-2; 3-oxo-1-butene; But-1-en-3-one; But-3-en-2-one; Butenone; CH2=CHCOCH3

KEGG C20701; MetaCyc CPD-8847; ChEBI 48058

Formed in:
- NADPH + O2 + H+ + Nerolidol => 2 H2O + NADP + (3E)-4,8-dimethyl-1,3,7-nonatriene + 1-buten-3-one (rxn22225, EC 1.14.13.-)
- NADPH + O2 + H+ + (3R,6E)-Nerolidol => 2 H2O + NADP + (3E)-4,8-dimethyl-1,3,7-nonatriene + 1-buten-3-one (rxn25037, EC 1.14.13.-)
- NADPH + O2 + H+ + (E,E)-geranyllinalool => 2 H2O + NADP + 4,8,12-trimethyl-1,3,7,11-tridecatetraene + 1-buten-3-one (rxn25038)
- O2 + Nerolidol + Reduced flavin <=> 2 H2O + H+ + Flavin + (3E)-4,8-dimethyl-1,3,7-nonatriene + 1-buten-3-one (rxn43890, EC 1.14.14.59)
- O2 + Reduced flavin + (E,E)-geranyllinalool <=> 2 H2O + H+ + Flavin + 4,8,12-trimethyl-1,3,7,11-tridecatetraene + 1-buten-3-one (rxn47038, EC 1.14.14.58)
- O2 + (E,E)-geranyllinalool + reduced [NADPH--hemoprotein reductase] <=> 2 H2O + H+ + 4,8,12-trimethyl-1,3,7,11-tridecatetraene + 1-buten-3-one + oxidized [NADPH--hemoprotein reductase] (rxn48841)
- O2 + Nerolidol + reduced [NADPH--hemoprotein reductase] <=> 2 H2O + H+ + (3E)-4,8-dimethyl-1,3,7-nonatriene + 1-buten-3-one + oxidized [NADPH--hemoprotein reductase] (rxn53891)
Consumed in:
- NADPH + H+ + 1-buten-3-one => NADP + MEK (rxn22752, EC 1.3.1.-)